Ghr (MGI:MGI:95708)
Organism: Mus musculus
Type: Gene Ontology causal activity model

Annotated activities:
- Ghr has growth hormone receptor activity; occurs in liver [PMID 6303755]
- Ghr has peptide hormone binding; input Gh [PMID 10556780]
Other statements:
- Ghr (located in membrane (part of hepatocyte)) [PMID 11834450]
- Ghr (located in nucleus (part of early embryonic cell (metazoa); part of 2-cell stage embryo)) [PMID 9144201]
- Ghr (located in nucleus (part of early embryonic cell (metazoa); part of 4-8 cell stage embryo)) [PMID 9144201]
- Ghr (located in nucleus (part of early embryonic cell (metazoa); part of embryo)) [PMID 9144201]
- Ghr (located in plasma membrane (part of 2-cell stage embryo; part of early embryonic cell (metazoa))) [PMID 9144201]